Pathway figure: Possible relationship between basal ganglia circuit (left side) and micturition circuit (right side; modified from Sakakibara et al
Paper: Bladder, Bowel, and Sexual Dysfunction in Parkinson's Disease. Ryuji Sakakibara, et al. Parkinsons Dis. 2011;2011:924605. PMC3171780, F2

Caption: Possible relationship between basal ganglia circuit (left side) and micturition circuit (right side; modified from Sakakibara et al. []). DA, dopamine; GABA, gamma-aminobutyric acid; SNc, substantia nigra pars compacta; GPi, globus pallidus internus; SNr, substantia nigra pars reticulate; STN, subthalamic nucleus; GPe, globus pallidus externus; VTA, ventral tegmental area; PMC, pontine micturition centre; Glu, glutamate; black line, inhibitory neurons; white line, excitatory neurons; hatched line, neurons of undetermined property. The micturition reflex (right-side pathway) is under the influences of dopamine (DA; both inhibitory in D1 and facilitatory in D2) and gamma-aminobutyric acid (GABA; inhibitory). The substantia nigra pars compacta (SNc) neuronal firing and the released striatal dopamine seem to activate the dopamine D1-GABAergic direct pathway, which not only inhibits the basal ganglia output nuclei (e.g., the globus pallidus internus (GPi), substantia nigra pars reticulata (SNr)), but also may inhibit the micturition reflex via GABAergic collateral to the micturition circuit. High-frequency stimulation (leading to inhibition) in the subthalamic nucleus (STN) also results in bladder inhibition. See text.
